Relations of Homo sapiens SLC22A5 in Recon X, through Pathway Commons
The pairs below are inferred automatically from reactions and complexes. Any citations are for those, not for the pair itself.

SLC22A5 catalyses a step that follows the step catalysed by ACHE [PMID 1517212, 11283752, 12883891]; ATP1A1 [PMID 2430951, 2477373, 2559024, 2838329, 8798450, 8833915 and 31 more]; ATP1A2 [PMID 2430951, 2477373, 2559024, 2838329, 8798450, 8833915 and 31 more]; ATP1A3 [PMID 2430951, 2477373, 2559024, 2838329, 8798450, 8833915 and 31 more]; ATP1A4 [PMID 2430951, 2477373, 2559024, 2838329, 8798450, 8833915 and 31 more]; ATP1B1 [PMID 2430951, 2477373, 2559024, 2838329, 8798450, 8833915 and 31 more]; ATP1B2 [PMID 2430951, 2477373, 2559024, 2838329, 8798450, 8833915 and 31 more]; ATP1B3 [PMID 2430951, 2477373, 2559024, 2838329, 8798450, 8833915 and 31 more]; ATP1B4 [PMID 8833915, 9159180, 10456317, 10747860, 10891391, 10930503 and 4 more]; BBOX1 [PMID 9753662, 9933568, 12827517, 12883891]; BTD [PMID 7509806, 8001986, 11133652, 12459313, 12719981]; CHAT [PMID 10861222, 12883891]; CPT1A [PMID 44, 3955080, 7551818, 7977144, 8214594, 8491807 and 31 more]; CPT1B [PMID 44, 3955080, 7551818, 7977144, 8214594, 8491807 and 31 more]; CPT1C [PMID 44, 3955080, 7551818, 7977144, 8214594, 8491807 and 31 more]; CPT2 [PMID 44, 3955080, 7551818, 7977144, 8214594, 8491807 and 31 more]; IDH1 [PMID 1735445, 1988962, 2355017, 6361812, 7892212, 9933568 and 2 more]; IDH2 [PMID 1735445, 1988962, 2355017, 6361812, 7892212, 9933568 and 2 more]; PHOSPHO1 [PMID 12883891, 15175005]; PLD2 [PMID 9395408, 9582313, 12883891]; PTDSS1 [PMID 12883891]; SLC12A1 [PMID 7629105, 8640224, 10617769, 10747860, 10891391, 10930503 and 6 more]; SLC13A1 [PMID 10747860, 10811962, 10891391, 10930503, 11133652, 11161786 and 3 more]; SLC13A2 [PMID 8946005, 8967342, 10747860, 10891391, 10930503, 11133652 and 5 more]; SLC13A3 [PMID 10099705, 10747860, 10794676, 10891391, 10930503, 11133652 and 3 more].
SLC22A5 catalyses a step that follows the step catalysed by SLC13A4 [PMID 10535998, 10747860, 10891391, 10930503, 11133652, 11325958 and 3 more]; SLC13A5 [PMID 8946005, 8967342, 10747860, 10891391, 10930503, 11133652 and 5 more]; SLC17A1 [PMID 8815811, 10747860, 10891391, 10930503, 11133652, 11325958 and 5 more]; SLC17A2 [PMID 8815811, 10747860, 10891391, 10930503, 11133652, 11325958 and 5 more]; SLC17A3 [PMID 8815811, 10747860, 10891391, 10930503, 11133652, 11325958 and 5 more]; SLC17A4 [PMID 8815811, 10747860, 10891391, 10930503, 11133652, 11325958 and 5 more]; SLC20A1 [PMID 8815811, 10747860, 10891391, 10930503, 11133652, 11325958 and 5 more]; SLC22A4 [PMID 12883891]; SLC23A1 [PMID 10471399, 10556483, 10556521, 10631088, 10747860, 10891391 and 6 more]; SLC24A2 [PMID 9478004, 10484410, 10662833, 10747860, 10891391, 10930503 and 7 more]; SLC24A3 [PMID 9478004, 10484410, 10662833, 10747860, 10891391, 10930503 and 7 more]; SLC25A20 [PMID 9933568, 12827517, 12883891, 14598172]; SLC27A2 [PMID 10479480, 10747860, 10891391, 10930503, 11133652, 11325958 and 4 more]; SLC27A3 [PMID 9878842, 10747860, 10891391, 10930503, 11133652, 11325958 and 4 more]; SLC27A4 [PMID 9878842, 10747860, 10891391, 10930503, 11133652, 11325958 and 4 more]; SLC27A5 [PMID 10479480, 10747860, 10891391, 10930503, 11133652, 11325958 and 4 more]; SLC34A2 [PMID 8815811, 10747860, 10891391, 10930503, 11133652, 11325958 and 5 more]; SLC34A3 [PMID 8815811, 10747860, 10891391, 10930503, 11133652, 11325958 and 5 more]; SLC38A3 [PMID 10747860, 10823827, 10891391, 10930503, 11133652, 11325958 and 4 more]; SLC38A5 [PMID 10747860, 10823827, 10891391, 10930503, 11133652, 11325958 and 4 more]; SLC3A1 [PMID 11133652, 12719981, 14770310]; SLC3A2 [PMID 11133652, 12719981, 14770310]; SLC43A1 [PMID 10747860, 10891391, 10930503, 11325958, 12930836, 14624363 and 1 more]; SLC43A2 [PMID 10747860, 10891391, 10930503, 11325958, 12930836, 14624363 and 1 more]; SLC4A10 [PMID 10747860, 10891391, 10930503, 11133652, 11325958, 12719981 and 2 more].
SLC22A5 catalyses a step that follows the step catalysed by SLC4A7 [PMID 9235899, 9651366, 9685390, 9706223, 9916797, 10072434 and 27 more]; SLC4A8 [PMID 10747860, 10891391, 10930503, 11133652, 11325958, 12719981 and 2 more]; SLC5A1 [PMID 1372904, 2490366, 7537337, 7789985, 8063771, 8559252 and 15 more]; SLC5A10 [PMID 1372904, 1415574, 7537337, 7789985, 8282810, 10747860 and 10 more]; SLC5A11 [PMID 1372904, 7537337, 7789985, 10747860, 10891391, 10930503 and 8 more]; SLC5A12 [PMID 1372904, 1415574, 7537337, 7789985, 8282810, 10747860 and 10 more]; SLC5A2 [PMID 1372904, 1415574, 7537337, 7789985, 8282810, 10747860 and 10 more]; SLC5A3 [PMID 1372904, 1415574, 2490366, 7537337, 7789985, 8063771 and 21 more]; SLC5A5 [PMID 1372904, 2490366, 7537337, 7789985, 8063771, 8559252 and 15 more]; SLC5A7 [PMID 10747860, 10891391, 10930503, 11027560, 11068039, 11133652 and 4 more]; SLC5A9 [PMID 1372904, 1415574, 7537337, 7789985, 8282810, 10747860 and 11 more]; SLC6A1 [PMID 10747860, 10891391, 10930503, 11133652, 11325958, 12719981 and 1 more]; SLC6A11 [PMID 10747860, 10891391, 10930503, 11133652, 11325958, 12719981 and 1 more]; SLC6A12 [PMID 10747860, 10891391, 10930503, 11133652, 11325958, 12719981 and 1 more]; SLC6A13 [PMID 10747860, 10891391, 10930503, 11133652, 11325958, 12719981 and 1 more]; SLC6A2 [PMID 10747860, 10891391, 10930503, 11133652, 11325958, 12719981 and 1 more]; SLC6A3 [PMID 10747860, 10891391, 10930503, 11133652, 11325958, 12719981 and 1 more]; SLC6A4 [PMID 10747860, 10891391, 10930503, 11133652, 11325958, 12719981 and 1 more]; SLC6A5 [PMID 10747860, 10891391, 10930503, 11133652, 11325958, 12719981 and 1 more]; SLC6A6 [PMID 10747860, 10891391, 10930503, 11133652, 11325958, 12719981 and 1 more]; SLC6A7 [PMID 10747860, 10891391, 10930503, 11133652, 11325958, 12719981 and 1 more]; SLC6A8 [PMID 10747860, 10891391, 10930503, 11133652, 11325958, 12719981 and 1 more]; SLC7A5 [PMID 10747860, 10891391, 10930503, 11133652, 11325958, 12719981 and 2 more]; SLC7A6 [PMID 10747860, 10891391, 10930503, 11133652, 11325958, 12719981 and 2 more]; SLC7A7 [PMID 11133652, 12719981, 14770310].
SLC22A5 catalyses a step that follows the step catalysed by SLC8A2 [PMID 2484986, 10747860, 10891391, 10930503, 11133652, 11325958 and 3 more]; SLC9A1 [PMID 2536298, 2581505, 7631746, 7759094, 8199403, 8595899 and 10 more]; SLC9A2 [PMID 2536298, 2581505, 7631746, 7759094, 8199403, 8595899 and 10 more]; SLC9A3 [PMID 2536298, 2581505, 7631746, 7759094, 8199403, 8595899 and 10 more]; SLC9A4 [PMID 2536298, 2581505, 7631746, 7759094, 8199403, 8595899 and 10 more].
SLC22A5 catalyses a step that precedes the step catalysed by ACY1 [PMID 9518469, 10747860, 10891391, 10930503, 11325958]; AGPAT4 [PMID 6361812, 8132483, 9933568, 12827517, 12883891, 14598172]; ATP1A1 [PMID 2430951, 2477373, 2559024, 2838329, 8798450, 8833915 and 26 more]; ATP1A2 [PMID 2430951, 2477373, 2559024, 2838329, 8798450, 8833915 and 26 more]; ATP1A3 [PMID 2430951, 2477373, 2559024, 2838329, 8798450, 8833915 and 26 more]; ATP1A4 [PMID 2430951, 2477373, 2559024, 2838329, 8798450, 8833915 and 26 more]; ATP1B1 [PMID 2430951, 2477373, 2559024, 2838329, 8798450, 8833915 and 26 more]; ATP1B2 [PMID 2430951, 2477373, 2559024, 2838329, 8798450, 8833915 and 26 more]; ATP1B3 [PMID 2430951, 2477373, 2559024, 2838329, 8798450, 8833915 and 26 more]; ATP1B4 [PMID 8833915, 9159180, 10456317, 10747860, 10891391, 10930503 and 4 more]; CHAT [PMID 10861222, 12883891]; CHKA [PMID 12883891]; CHKB [PMID 12883891]; CPT1A [PMID 44, 1988962, 3955080, 7551818, 7977144, 8214594 and 33 more]; CPT1B [PMID 44, 1988962, 3955080, 7551818, 7977144, 8214594 and 33 more]; CPT1C [PMID 44, 1988962, 3955080, 7551818, 7977144, 8214594 and 33 more]; CPT2 [PMID 44, 1988962, 3955080, 7551818, 7977144, 8214594 and 33 more]; EGFR [PMID 6361812, 8132483, 9933568, 12827517, 12883891, 14598172]; ELOVL2 [PMID 6361812, 8132483, 9933568, 12827517, 12883891, 14598172]; ELOVL5 [PMID 6361812, 8132483, 9933568, 12827517, 12883891, 14598172]; ELOVL6 [PMID 6361812, 8132483, 9933568, 12827517, 12883891, 14598172]; ESCO1 [PMID 6361812, 8132483, 9933568, 12827517, 12883891, 14598172]; ESCO2 [PMID 6361812, 8132483, 9933568, 12827517, 12883891, 14598172]; HYAL3 [PMID 6361812, 8132483, 9933568, 12827517, 12883891, 14598172]; IDH1 [PMID 1735445, 1988962, 2355017, 6361812, 7892212, 9933568 and 2 more].
SLC22A5 catalyses a step that precedes the step catalysed by IDH2 [PMID 1735445, 1988962, 2355017, 6361812, 7892212, 9933568 and 2 more]; LPGAT1 [PMID 6361812, 8132483, 9933568, 12827517, 12883891, 14598172]; MAT1A [PMID 10747860, 10891391, 10930503, 11325958]; MAT2A [PMID 10747860, 10891391, 10930503, 11325958]; MAT2B [PMID 10747860, 10891391, 10930503, 11325958]; MBOAT2 [PMID 6361812, 8132483, 9933568, 12827517, 12883891, 14598172]; MBOAT7 [PMID 6361812, 8132483, 9933568, 12827517, 12883891, 14598172]; OXSM [PMID 6361812, 8132483, 9933568, 12827517, 12883891, 14598172]; PNPLA3 [PMID 6361812, 8132483, 9933568, 12827517, 12883891, 14598172]; PTDSS1 [PMID 12883891]; SLC12A1 [PMID 7629105, 8640224, 10617769, 10747860, 10891391, 10930503 and 6 more]; SLC13A1 [PMID 10747860, 10811962, 10891391, 10930503, 11133652, 11161786 and 3 more]; SLC13A2 [PMID 8946005, 8967342, 10747860, 10891391, 10930503, 11133652 and 5 more]; SLC13A3 [PMID 10099705, 10747860, 10794676, 10891391, 10930503, 11133652 and 3 more]; SLC13A4 [PMID 10535998, 10747860, 10891391, 10930503, 11133652, 11325958 and 3 more]; SLC13A5 [PMID 8946005, 8967342, 10747860, 10891391, 10930503, 11133652 and 5 more]; SLC17A1 [PMID 8815811, 10747860, 10891391, 10930503, 11133652, 11325958 and 5 more]; SLC17A2 [PMID 8815811, 10747860, 10891391, 10930503, 11133652, 11325958 and 5 more]; SLC17A3 [PMID 8815811, 9685390, 9706223, 10072434, 10559218, 10747860 and 15 more]; SLC17A4 [PMID 8815811, 10747860, 10891391, 10930503, 11133652, 11325958 and 5 more]; SLC20A1 [PMID 8815811, 10747860, 10891391, 10930503, 11133652, 11325958 and 5 more]; SLC22A4 [PMID 12883891]; SLC23A1 [PMID 10471399, 10556483, 10556521, 10631088, 10747860, 10891391 and 6 more]; SLC24A2 [PMID 9478004, 10484410, 10662833, 10747860, 10891391, 10930503 and 7 more]; SLC24A3 [PMID 9478004, 10484410, 10662833, 10747860, 10891391, 10930503 and 7 more].
SLC22A5 catalyses a step that precedes the step catalysed by SLC25A15 [PMID 11133652, 12719981, 14598172]; SLC25A2 [PMID 11133652, 12719981, 14598172]; SLC27A2 [PMID 10479480, 10747860, 10891391, 10930503, 11133652, 11325958 and 4 more]; SLC27A3 [PMID 9878842, 10747860, 10891391, 10930503, 11133652, 11325958 and 4 more]; SLC27A4 [PMID 9878842, 10747860, 10891391, 10930503, 11133652, 11325958 and 4 more]; SLC27A5 [PMID 10479480, 10747860, 10891391, 10930503, 11133652, 11325958 and 4 more]; SLC33A1 [PMID 6361812, 8132483, 9933568, 12827517, 12883891, 14598172]; SLC34A2 [PMID 8815811, 10747860, 10891391, 10930503, 11133652, 11325958 and 5 more]; SLC34A3 [PMID 8815811, 10747860, 10891391, 10930503, 11133652, 11325958 and 5 more]; SLC38A3 [PMID 10747860, 10823827, 10891391, 10930503, 11133652, 11325958 and 4 more]; SLC38A5 [PMID 10747860, 10823827, 10891391, 10930503, 11133652, 11325958 and 4 more]; SLC3A1 [PMID 11133652, 12719981, 14770310]; SLC3A2 [PMID 11133652, 12719981, 14770310]; SLC43A1 [PMID 10747860, 10891391, 10930503, 11325958, 12930836, 14624363 and 1 more]; SLC43A2 [PMID 10747860, 10891391, 10930503, 11325958, 12930836, 14624363 and 1 more]; SLC4A10 [PMID 10747860, 10891391, 10930503, 11133652, 11325958, 12719981 and 2 more]; SLC4A7 [PMID 9235899, 9651366, 9685390, 9706223, 10072434, 10347222 and 22 more]; SLC4A8 [PMID 10747860, 10891391, 10930503, 11133652, 11325958, 12719981 and 2 more]; SLC5A1 [PMID 1372904, 2490366, 7537337, 7789985, 8063771, 8559252 and 15 more]; SLC5A10 [PMID 1372904, 1415574, 7537337, 7789985, 8282810, 10747860 and 10 more]; SLC5A11 [PMID 1372904, 7537337, 7789985, 10747860, 10891391, 10930503 and 8 more]; SLC5A12 [PMID 1372904, 1415574, 7537337, 7789985, 8282810, 10747860 and 10 more]; SLC5A2 [PMID 1372904, 1415574, 7537337, 7789985, 8282810, 10747860 and 10 more]; SLC5A3 [PMID 1372904, 1415574, 2490366, 7537337, 7789985, 8063771 and 21 more]; SLC5A5 [PMID 1372904, 2490366, 7537337, 7789985, 8063771, 8559252 and 15 more].
SLC22A5 catalyses a step that precedes the step catalysed by SLC5A7 [PMID 10747860, 10891391, 10930503, 11027560, 11068039, 11133652 and 4 more]; SLC5A9 [PMID 1372904, 1415574, 7537337, 7789985, 8282810, 10747860 and 11 more]; SLC6A1 [PMID 10747860, 10891391, 10930503, 11133652, 11325958, 12719981 and 1 more]; SLC6A11 [PMID 10747860, 10891391, 10930503, 11133652, 11325958, 12719981 and 1 more]; SLC6A12 [PMID 10747860, 10891391, 10930503, 11133652, 11325958, 12719981 and 1 more]; SLC6A13 [PMID 10747860, 10891391, 10930503, 11133652, 11325958, 12719981 and 1 more]; SLC6A2 [PMID 10747860, 10891391, 10930503, 11133652, 11325958, 12719981 and 1 more]; SLC6A3 [PMID 10747860, 10891391, 10930503, 11133652, 11325958, 12719981 and 1 more]; SLC6A4 [PMID 10747860, 10891391, 10930503, 11133652, 11325958, 12719981 and 1 more]; SLC6A5 [PMID 10747860, 10891391, 10930503, 11133652, 11325958, 12719981 and 1 more]; SLC6A6 [PMID 8010975, 10747860, 10891391, 10930503, 11133652, 11325958 and 2 more]; SLC6A7 [PMID 10747860, 10891391, 10930503, 11133652, 11325958, 12719981 and 1 more]; SLC6A8 [PMID 10747860, 10891391, 10930503, 11133652, 11325958, 12719981 and 1 more]; SLC7A5 [PMID 10747860, 10891391, 10930503, 11133652, 11325958, 12719981 and 2 more]; SLC7A6 [PMID 10747860, 10891391, 10930503, 11133652, 11325958, 12719981 and 2 more]; SLC7A7 [PMID 11133652, 12719981, 14770310]; SLC8A2 [PMID 2484986, 10747860, 10891391, 10930503, 11133652, 11325958 and 3 more]; SLC9A1 [PMID 2536298, 2581505, 7631746, 7759094, 8199403, 8595899 and 10 more]; SLC9A2 [PMID 2536298, 2581505, 7631746, 7759094, 8199403, 8595899 and 10 more]; SLC9A3 [PMID 2536298, 2581505, 7631746, 7759094, 8199403, 8595899 and 10 more]; SLC9A4 [PMID 2536298, 2581505, 7631746, 7759094, 8199403, 8595899 and 10 more]; SLC9A7 [PMID 9685390, 9706223, 10072434, 10559218, 10747860, 10891391 and 13 more]; SLC9A8 [PMID 9685390, 9706223, 10072434, 10559218, 10747860, 10891391 and 12 more]; TAFAZZIN [PMID 6361812, 8132483, 9933568, 12827517, 12883891, 14598172].
SLC22A5 controls transport of the chemical (R)-carnitine [PMID 9933568, 12827517, 12883891]; L-lysinium(1+) [PMID 11133652, 12719981]; L-methionine [PMID 10747860, 10891391, 10930503, 11325958]; Sodium [PMID 10747860, 10891391, 10930503, 11133652, 11325958, 12719981 and 1 more]; choline [PMID 12883891].